Transcription initiation, bacterial sigma factors (SEED subsystem)

Functional roles, each with the reactions it catalyses.

RNA polymerase sigma factor RpoD
  (nothing) <=> RNA transcription (rxn13784)

Class: RNA Metabolism > Transcription